MNXR105481: Glycoside-Pentoside-Hexuronide (GPH):Cation Symporter

Reaction: 2 Na(+) [side 1] + taurolithocholate [side 1] = 2 Na(+) [side 2] + taurolithocholate [side 2]
Mass and charge balanced. Transport between compartments.
Compounds:
- Na(+) (MNXM27; chebi:29101), Na, charge 1, SMILES [Na+]
- taurolithocholate (MNXM731413; chebi:17179), C26H44NO5S, charge -1, SMILES C[C@H](CCC(=O)NCCS(=O)(=O)[O-])[C@H]1CC[C@H]2[C@@H]3CC[C@@H]4C[C@H](O)CC[C@]4(C)[C@H]3CC[C@]12C
EC numbers: 2.A.28.1.1

The same reaction in each source database:
- BiGG r1499 (Glycoside-Pentoside-Hexuronide (GPH):Cation Symporter): 2 Sodium [cytosol] + Taurolithocholate [cytosol] = 2 Sodium [extracellular] + Taurolithocholate [extracellular]
- VMH r1499: 2 Sodium [extracellular] + taurolithocholate [extracellular] => 2 Sodium [cytosol] + taurolithocholate [cytosol]
